Transferred to 1.14.14.101
EC 1.14.13.57
Class: Oxidoreductases > Acting on paired donors, with incorporation or reduction of molecular oxygen > With NADH or NADPH as one donor, and incorporation of one atom of oxygen into the other donor

## Comment
* Transferred entry: dihydrochelirubine 12-monooxygenase. Now EC 1.14.14.101, dihydrochelirubine 12-monooxygenase

## History
* EC 1.14.13.57 created 1999, deleted 2018
